Organism: Homo sapiens

Steps in order:

Step 1: Hyperphosphorylation (Ser2) of RNA Pol II CTD by P-TEFb complex
Reaction: DSIF:NELF:early elongation complex + 11 ATP + P-TEFb complex → 11 ADP + HIV-1 early elongation complex with hyperphosphorylated Pol II CTD + Cap Binding Complex (CBC)
Location: nucleoplasm
Catalysed by: P-TEFb complex, protein serine/threonine kinase activity (active unit: CDK9) (EC 2.7.11.-)
The association between Tat, TAR and P-TEFb is believed to bring the catalytic subunit of P-TEFb(Cyclin T1:Cdk9) in close proximity to Pol II where it hyperphosphorylates the CTD of Pol II (Herrmann et al., 1995; Zhou et al. 2000). In the presence of Tat, P-TEFb(Cyclin T1:CDK9) has been shown to phosphorylate serine 5 in addition to serine 2 suggesting that modification of the substrate specificity of CDK9 may play a role in the ability of Tat to promote transcriptional elongation (Zhou et al. 2000).
Where:
  DSIF:NELF:early elongation complex = complex of RNA Pol II (hypophosphorylated) complex bound to DSIF protein, NELF complex
  RNA Pol II (hypophosphorylated) complex bound to DSIF protein = complex of RNA Pol II (hypophosphorylated):capped pre-mRNA complex, DSIF complex
  RNA Pol II (hypophosphorylated):capped pre-mRNA complex = complex of RNA Polymerase II holoenzyme complex (hypophosphorylated):TFIIF complex, Cap Binding Complex (CBC), CTDP1, capped HIV-1 pre-mRNA
  RNA Polymerase II holoenzyme complex (hypophosphorylated):TFIIF complex = complex of POLR2J, TFIIF, POLR2G, POLR2H, POLR2E, POLR2L, POLR2B, POLR2K, POLR2I, POLR2D, POLR2F, POLR2C, p-S5(CTD)-POLR2A
  TFIIF = complex of GTF2F2, GTF2F1
  p-S5(CTD)-POLR2A: with O-phospho-L-serine at 1843, O-phospho-L-serine at 1850, O-phospho-L-serine at 1857, O-phospho-L-serine at 1864, O-phospho-L-serine at 1871, O-phospho-L-serine at 1878, O-phospho-L-serine at 1892, O-phospho-L-serine at 1899, O-phospho-L-serine at 1906, O-phospho-L-serine at 1913, O-phospho-L-serine at 1920, O-phospho-L-serine at 1927, O-phospho-L-serine at 1934
  Cap Binding Complex (CBC) = complex of NCBP2, NCBP1
  DSIF complex = complex of SUPT4H1, p-SUPT5H
  p-SUPT5H: with phosphorylated residue
  NELF complex = complex of NELFB, NELFA, NELFE, NELFCD
  P-TEFb complex = complex of CDK9, CCNT1,CCNT2,CCNK
  CCNT1,CCNT2,CCNK = any of CCNK, CCNT1, CCNT2
  HIV-1 early elongation complex with hyperphosphorylated Pol II CTD = complex of CTDP1, NELF complex, RNA Polymerase II holoenzyme complex (hyperphosphorylated):TFIIF complex, DSIF complex, HIV-1 template:capped HIV-1 transcript hybrid, P-TEFb complex
  RNA Polymerase II holoenzyme complex (hyperphosphorylated):TFIIF complex = complex of p-POLR2, TFIIF
  p-POLR2 = complex of POLR2J, POLR2G, POLR2H, POLR2E, POLR2L, POLR2B, POLR2K, POLR2I, POLR2D, p-S2,S5(CTD)-POLR2A, POLR2F, POLR2C
  p-S2,S5(CTD)-POLR2A: with O-phospho-L-serine at 1843, O-phospho-L-serine at 1847, O-phospho-L-serine at 1850, O-phospho-L-serine at 1857, O-phospho-L-serine at 1861, O-phospho-L-serine at 1864, O-phospho-L-serine at 1868, O-phospho-L-serine at 1871, O-phospho-L-serine at 1875, O-phospho-L-serine at 1878, O-phospho-L-serine at 1882, O-phospho-L-serine at 1889, O-phospho-L-serine at 1892, O-phospho-L-serine at 1896, O-phospho-L-serine at 1899, O-phospho-L-serine at 1906, O-phospho-L-serine at 1910, O-phospho-L-serine at 1913, O-phospho-L-serine at 1917, O-phospho-L-serine at 1920, O-phospho-L-serine at 1924, O-phospho-L-serine at 1927, O-phospho-L-serine at 1931, O-phospho-L-serine at 1934
References, PMID: 7853496, 10866664
Follows, from another pathway: Formation of DSIF:NELF:HIV-1 early elongation complex; Formation of P-TEFb complex
Leads to: step 2
Leads on, in another pathway, to: Phosphorylation of NEFL by the P-TEFb(Cyclin T1:Cdk9) complex

Step 2: Recruitment of elongation factors to form HIV-1 elongation complex
Reaction: TFIIH + ELL + FACT complex + HIV-1 early elongation complex with hyperphosphorylated Pol II CTD + TCEA1 + Elongin Complex → HIV-1 elongation complex
Location: nucleoplasm
Eongation factors are recruited to form the HIV-1 elongation complex (Hill and Sundquist 2013).
Where:
  TFIIH = complex of GTF2H2, GTF2H5, ERCC2, ERCC3, GTF2H4, CAK, GTF2H1, GTF2H3
  CAK = complex of CDK7, MNAT1, CCNH
  FACT complex = complex of SUPT16H, SSRP1
  Elongin Complex = complex of Elongin B:C complex, Elongin A
  Elongin B:C complex = complex of EloB, EloC
  Elongin A = any of EloA, TCEB3B (ELOA2)
  HIV-1 elongation complex = complex of TFIIH, ELL, FACT complex, HIV-1 early elongation complex with hyperphosphorylated Pol II CTD, TCEA1, Elongin Complex
References, PMID: 23538671
Follows, from another pathway: Formation of FACT complex; Formation of Elongin complex

Participating genes (45): CCNH, CCNK, CCNT1, CCNT2, CDK7, CDK9, CTDP1, ELL, ELOA, ELOA2, ELOB, ELOC, ERCC2, ERCC3, GTF2F1, GTF2F2, GTF2H1, GTF2H2, GTF2H3, GTF2H4, GTF2H5, MNAT1, NCBP1, NCBP2, NELFA, NELFB, NELFCD, NELFE, POLR2A, POLR2B, POLR2C, POLR2D, POLR2E, POLR2F, POLR2G, POLR2H, POLR2I, POLR2J, POLR2K, POLR2L, SSRP1, SUPT16H, SUPT4H1, SUPT5H, TCEA1

Name of the pathway: Formation of HIV elongation complex in the absence of HIV Tat
Reactome R-HSA-167152

Part of: Transcription of the HIV genome

During the formation of the HIV elongation complex in the absence of HIV Tat, eongation factors are recruited to form the HIV-1 elongation complex (Hill and Sundquist 2013) and P-TEFb complex hyperphosphorylates RNA Pol II CTD (Hermann and Rice, 2005, Zhou et al., 2000).
References, PMID: 7853496, 10866664